L-lyxonate degradation

Organisms with evidence: Pseudomonas aeruginosa PAO1, Azospirillum brasilense
Source: MetaCyc
The source copy stores no step order; order and directions below are inferred from shared metabolites.

Reaction steps:
1. L-lyxonate => 2-dehydro-3-deoxy-L-arabinonate + H2O (EC 4.2.1.176; RXN-15590)
   enzyme: L-lyxonate dehydratase [Pseudomonas aeruginosa], encoded by lyxD (PA2215); cofactors: Mg2+
2. 2-dehydro-3-deoxy-L-arabinonate => H2O + 2,5-dioxopentanoate (EC 4.2.1.43; 4.2.1.43-RXN)
   enzyme: 2-keto-3-deoxy-L-lyxonate dehydratase [Pseudomonas aeruginosa], encoded by PA2216
   enzyme: L-2-keto-3-deoxyarabonate dehydratase, gene not recorded (protein L-2-keto-3-deoxyarabonate dehydratase subunit)
   enzyme: 2-dehydro-3-deoxy-L-arabinonate dehydratase [Azospirillum brasilense], encoded by araD
3. 2,5-dioxopentanoate + H2O + NAD(P)+ => 2-oxoglutarate + NAD(P)H + 2 H+ (EC 1.2.1.26; RXN-8775)
   enzyme: 2-ketoglutarate semialdehyde dehydrogenase [Pseudomonas aeruginosa], encoded by PA2217
   enzyme: alpha-ketoglutarate semialdehyde dehydrogenase [Azospirillum brasilense], encoded by araE

Genes (5): lyxD, PA2216, araD, PA2217, araE

Identifier: PWY-7516
Pathway class: Uronic Acid Degradation
Expected taxonomic range: Bacteria
